Text mining of the figure suggests these Homo sapiens genes: SQSTM1, SFN, KEAP1, CYP2E1, SNX10, NQO1, GSTM3
Text mining of the figure suggests these Mus musculus genes: Sqstm1, Sfn, Keap1, Cyp2e1, Snx10, Nqo1, Gstm3

Caption: Roles of Nrf2 in FLD. Mitochondria in NAFLD is impaired, leading to overproduction of ROS which triggers lipid peroxidation. The generated ROS and lipid peroxidation products will further damage the function of the respiratory chain, resulting in a vicious circle. ROS also activates Nrf2 to compound antioxidant proteins, alleviating NAFLD. Expression of Nrf2 is much higher in the livers of mice which fed with high-fat diet than those fed with normal chow. However, the accumulation of Nrf2 is inhibited when the intake of Met and Tyr is restricted in high-fat feeding mice. CDDO-Im, DMF, curcumin and ginkgolide B can alleviate NAFLD through activating Nrf2. Aucubin stimulates Nrf2 to compound HO-1 and SOD, alleviating NAFLD. Alcohol is metabolized to acetaldehyde in liver cells by alcohol dehydrogenase and CYP2E1. Acetaldehyde can destroy mitochondria, resulting in the production of ROS. ROS activates Nrf2 to alleviate ALD. SFN stimulates Nrf2 to compound HMOX1, NQO1 and GSTM3 for alleviating NAFLD. The up-regulation of Nrf2 was observed in knockout SNX10 mice. And SOD was compounded to alleviate ALD. ALD, alcoholic liver disease; CYP2E1, cytochrome P450 2E1; DMF, dimethyl fumarate; GSH, reduced glutathione; GSTM3, glutathione S-transferase 3; HMOX1, heme oxygenase 1; HO-1, hemeoxygenase-1; Keap1, Kelch-like ECH-associated protein 1; Met, methionine; NAFLD, non-alcoholic fatty liver disease; NQO1, quinone oxidoreductase 1; Nrf2, nuclear factor-erythroid 2-related factor 2; ROS, reactive oxygen species; SFN, sulforaphane; SNX10, sorting nexin 10; SOD, superoxide dismutase; SQSTM1, sequestosome 1; Tyr, tyrosine.
Paper: The Nrf2 Pathway in Liver Diseases. Jiaming Zhou, et al. Front Cell Dev Biol. 2022;10:826204. PMC8866876, F4
Pathway figure: Nrf2 Pathway in Liver Diseases
